Bacterial virulence regulation through soluble peptidoglycan fragments sensing and response: knowledge gaps and therapeutic potential
Bacterial virulence regulation through soluble peptidoglycan fragments sensing and response: knowledge gaps and therapeutic potential. María Escobar-Salom, et al. FEMS Microbiol Rev. 2023 Mar;47(2):fuad010. PMC10039701, F2

General model for the regulation of β-lactamases under the control of LysR-type regulators, applicable for the intrinsic enzymes of P. aeruginosa, Enterobacteriaceae, BCC,S. maltophilia, and others. On the left side of the figure, the linkage between the LysR regulator (here called AmpR) function and PGN-derived fragments (muropeptides) is shown, including a basal situation, as well as induction and mutation-driven β-lactamase hyperproduction scenarios. The regularly generated muropeptides proceeding from a basal PGN turnover are represented as clear blue cubes. Those muropeptides differently appearing and accumulating in qualitative/quantitative terms during induction or in a mutational hyperproduction pathway are represented as white cubes. On the right side of the figure, the concomitant activation of the CreBC system contributing to AmpC-dependent resistance output is shown, displaying the particularities of S. maltophiliavs.P. aeruginosa. Abbreviations. OM: outer membrane; PGN: peptidoglycan; and IM: inner membrane.
